Fatty acid biosynthesis in Leptospira borgpetersenii serovar Hardjo-bovis (strain L550)

Class: Lipid metabolism

Member: Acyl carrier protein, gene acpP (LBL_0939), UniProt Q053L5
  Location: Cytoplasm
  Function: Carrier of the growing fatty acid chain in fatty acid biosynthesis.
  Evidence for the pathway: by sequence model
